hsa-miR-924
Homo sapiens, DIANA-TarBase

Experimentally supported targets (46):
- AAMP (angio associated migratory cell protein)
- ACBD3 (acyl-CoA binding domain containing 3)
- ADAR (adenosine deaminase RNA specific)
- ADORA2B (adenosine A2b receptor)
- AHNAK (AHNAK nucleoprotein)
- AMOTL1 (angiomotin like 1)
- AMOTL2 (angiomotin like 2)
- ARHGAP29 (Rho GTPase activating protein 29)
- ASPH (aspartate beta-hydroxylase)
- CDK12 (cyclin dependent kinase 12)
- COL3A1 (collagen type III alpha 1 chain)
- DDI2 (DDI proteasomal shuttling factor 2)
- DNAJC7 (DnaJ heat shock protein family (Hsp40) member C7)
- DST (dystonin)
- EPRS1 (glutamyl-prolyl-tRNA synthetase 1)
- ETS1 (ETS proto-oncogene 1, transcription factor)
- ETV1 (ETS variant transcription factor 1)
- FTO (FTO alpha-ketoglutarate dependent dioxygenase)
- GTF2A1 (general transcription factor IIA subunit 1)
- HDLBP (high density lipoprotein binding protein)
- IL1A (interleukin 1 alpha)
- IWS1 (interacts with SUPT6H, CTD assembly factor 1)
- KBTBD2 (kelch repeat and BTB domain containing 2)
- MAP1B (microtubule associated protein 1B)
- MDH1 (malate dehydrogenase 1)
- NBR1 (NBR1 autophagy cargo receptor)
- NRG1 (neuregulin 1)
- OGA (O-GlcNAcase)
- PGRMC2 (progesterone receptor membrane component 2)
- PHLDB2 (pleckstrin homology like domain family B member 2)
- PPFIA1 (PPFI scaffold protein A1)
- PPFIBP1 (PPFIB scaffold protein 1)
- PTP4A2 (protein tyrosine phosphatase 4A2)
- RBPJ (recombination signal binding protein for immunoglobulin kappa J region)
- S100PBP (S100P binding protein)
- SIK2 (salt inducible kinase 2)
- SLF1 (SMC5/6 complex localization factor 1)
- SRPRA (SRP receptor subunit alpha)
- SRRM2 (serine/arginine repetitive matrix 2)
- TP53BP1 (tumor protein p53 binding protein 1)
- USP24 (ubiquitin specific peptidase 24)
- WASF2 (WASP family member 2)
- WDR26 (WD repeat domain 26)
- WNK1 (WNK lysine deficient protein kinase 1)
- YWHAQ (tyrosine 3-monooxygenase/tryptophan 5-monooxygenase activation protein theta)
- ZZZ3 (zinc finger ZZ-type containing 3)
